Mycoplasma genitalium G37: enzymatic reactions outside pathways, EC 4.2

Source: MgenCyc

Reactions:
- 2-Deoxy-D-ribose 5-phosphate dimer [c] + water [c] => 2 2-Deoxy-D-ribose 5-phosphate [c] + hydrogen ion [c] (EC 4.2.99.18; AP_endonuclease)
   enzyme: 5'-apurinic/apyrimidinic endonuclease, encoded by apurinic endonuclease (MG_235); located in c
- 2-Deoxy-D-ribose 5-phosphate dimer [c] + water [c] => 2 2-Deoxy-D-ribose 5-phosphate [c] + hydrogen ion [c] (EC 4.2.99.18; AP_lyase)
   enzyme: 3'-apurinic/apyrimidinic lyase, encoded by formamidopyrimidine-DNA glycosylase (MG_498); located in c
- 2-Deoxy-D-ribose 5-phosphate dimer [c] + water [c] => 2 2-Deoxy-D-ribose 5-phosphate [c] + hydrogen ion [c] (EC 4.2.99.B1; dRiboseP_lyase)
   enzyme: deoxyribose 5'-phosphate lyase, encoded by DNA polymerase III, beta subunit (MG_001); located in c
- ATP [c] + 2 2-Deoxy-D-ribose 5-phosphate dimer [c] + 3 water [c] => ADP [c] + 4 2-Deoxy-D-ribose 5-phosphate [c] + 3 hydrogen ion [c] + phosphate [c] (EC 4.2.99.18; NER_DNAIncision)
   enzyme: DNA incision, encoded by excinuclease ABC, B subunit (MG_073) + excinuclease ABC, C subunit (MG_206) + excinuclease ABC, A subunit (MG_421); located in c
